Possible Homo sapiens genes, matched automatically to the figure's text: RSPO3, PTPRK, APC, ARID2, RNF43, GSK3B, TCF7L2, FBXW7, ERBB2, ERBB3, NF1, EHF, ELF3, BRAF, RB1, MAP2K4, CCND1, ATM, PTEN, PSIP1

Caption: Alterations in the WNT (a), SWI/SNF (b), RAS/PI3K (c), ETS signaling (d), Nrf2 Signaling (e), and p53/Rb1 (f) pathways. Smooth edge rectangles indicate genomically altered genes; bars indicate frequency of genomic alterations by origin (blue, Korea (n = 94); red, Chile (n = 9); green, India (n = 64)). Horizontal lines within bars indicate frequency of mutations (green), fusions (yellow) or copy number loss (black).
Paper: Integrated genomic analysis reveals mutated ELF3 as a potential gallbladder cancer vaccine candidate. Akhilesh Pandey, et al. Nat Commun. 2020;11:4225. PMC7445288, F6
Pathway figure: Integrated genomic analysis reveals mutated ELF3 as a potential gallbladder cancer vaccine candidate
